A KEGG ortholog group

## Reactions catalysed
Octopine + H2O + Acceptor <=> L-Arginine + Pyruvate + Reduced acceptor (R12707)

## Pathways
Arginine and proline metabolism (map00330)
Metabolic pathways (map01100)

The ortholog described above: octopine oxidase subunit B
KEGG ortholog K24955
Symbol: ooxB

## Cross-references
COG: COG0665

## References
Zanker H et al. Octopine and nopaline oxidases from Ti plasmids of Agrobacterium tumefaciens: molecular analysis, relationship, and functional characterization. J Bacteriol 176:4511-7 (1994) PMID:8045881
